iEC55989_1330: Purine and Pyrimidine Biosynthesis
Organism: Escherichia coli 55989
26 reactions and 22 genes.

- 5-amino-1-(5-phospho-D-ribosyl)imidazole-4-carboxylate <=> 5-phosphoribosyl-5-carboxyaminoimidazole in the cytosol. Phosphoribosylaminoimidazole carboxylase (mutase rxn) (EC 5.4.99.18), encoded by purE.
- L-Aspartate + Carbamoyl phosphate => N-Carbamoyl-L-aspartate + H+ + Phosphate in the cytosol. Aspartate carbamoyltransferase (EC 2.1.3.2), encoded by (pyrI and pyrB) or pyrB.
- (S)-Dihydroorotate + H2O <=> N-Carbamoyl-L-aspartate + H+ in the cytosol. Dihydroorotase (EC 3.5.2.3), encoded by pyrC.
- ATP + L-Glutamine + H2O + UTP => ADP + CTP + L-Glutamate + 2 H+ + Phosphate in the cytosol. CTP synthase (glutamine) (EC 6.3.4.2), encoded by pyrG.
- (S)-Dihydroorotate + Ubiquinone-8 => Orotate + Ubiquinol-8 in the cytosol. Dihydoorotic acid dehydrogenase (quinone8), encoded by pyrD.
- Orotidine 5'-phosphate + Diphosphate <=> Orotate + 5-Phospho-alpha-D-ribose 1-diphosphate in the cytosol. Orotate phosphoribosyltransferase (EC 2.4.2.10), encoded by pyrE.
- L-Glutamine + H2O + 5-Phospho-alpha-D-ribose 1-diphosphate => L-Glutamate + Diphosphate + 5-Phospho-beta-D-ribosylamine in the cytosol. Glutamine phosphoribosyldiphosphate amidotransferase (EC 2.4.2.14), encoded by purF.
- ATP + Glycine + 5-Phospho-beta-D-ribosylamine <=> ADP + N1-(5-Phospho-D-ribosyl)glycinamide + H+ + Phosphate in the cytosol. Phosphoribosylglycinamide synthase (EC 6.3.4.13), encoded by purD.
- 10-Formyltetrahydrofolate + N1-(5-Phospho-D-ribosyl)glycinamide <=> N2-Formyl-N1-(5-phospho-D-ribosyl)glycinamide + H+ + 5,6,7,8-Tetrahydrofolate in the cytosol. Phosphoribosylglycinamide formyltransferase (EC 2.1.2.2), encoded by purN.
- ATP + N2-Formyl-N1-(5-phospho-D-ribosyl)glycinamide + L-Glutamine + H2O => ADP + 2-(Formamido)-N1-(5-phospho-D-ribosyl)acetamidine + L-Glutamate + H+ + Phosphate in the cytosol. Phosphoribosylformylglycinamidine synthase (EC 6.3.5.3), encoded by purL.
- ATP + 2-(Formamido)-N1-(5-phospho-D-ribosyl)acetamidine => ADP + 5-amino-1-(5-phospho-D-ribosyl)imidazole + 2 H+ + Phosphate in the cytosol. Phosphoribosylaminoimidazole synthase (EC 6.3.3.1), encoded by purM.
- 5-amino-1-(5-phospho-D-ribosyl)imidazole + ATP + Bicarbonate => 5-phosphoribosyl-5-carboxyaminoimidazole + ADP + H+ + Phosphate in the cytosol. Phosphoribosylaminoimidazole carboxylase (EC 6.3.4.18), encoded by purK.
- 10-Formyltetrahydrofolate + 5-Amino-1-(5-Phospho-D-ribosyl)imidazole-4-carboxamide <=> 5-Formamido-1-(5-phospho-D-ribosyl)imidazole-4-carboxamide + 5,6,7,8-Tetrahydrofolate in the cytosol. Phosphoribosylaminoimidazolecarboxamide formyltransferase (EC 2.1.2.3), encoded by purH.
- H2O + IMP <=> 5-Formamido-1-(5-phospho-D-ribosyl)imidazole-4-carboxamide in the cytosol. IMP cyclohydrolase (EC 2.1.2.3, 3.5.4.10), encoded by purH.
- ATP + Formate + N1-(5-Phospho-D-ribosyl)glycinamide => ADP + N2-Formyl-N1-(5-phospho-D-ribosyl)glycinamide + H+ + Phosphate in the cytosol. GAR transformylase-T (EC 2.1.2.-), encoded by purT.
- (S)-Dihydroorotate + Menaquinone 8 => Menaquinol 8 + Orotate in the cytosol. Dihydroorotic acid (menaquinone-8), encoded by pyrD.
- 5-amino-1-(5-phospho-D-ribosyl)imidazole-4-carboxylate + L-Aspartate + ATP => (S)-2-[5-Amino-1-(5-phospho-D-ribosyl)imidazole-4-carboxamido]succinate + ADP + H+ + Phosphate in the cytosol. Phosphoribosylaminoimidazolesuccinocarboxamide synthase (EC 6.3.2.6), encoded by purC.
- (S)-2-[5-Amino-1-(5-phospho-D-ribosyl)imidazole-4-carboxamido]succinate <=> 5-Amino-1-(5-Phospho-D-ribosyl)imidazole-4-carboxamide + Fumarate in the cytosol. Adenylosuccinate lyase (EC 4.3.2.2), encoded by purB.
- N6-(1,2-Dicarboxyethyl)-AMP <=> AMP + Fumarate in the cytosol. Adenylsuccinate lyase (EC 4.3.2.2), encoded by purB.
- (S)-Dihydroorotate + Fumarate => Orotate + Succinate in the cytosol. Fumarate dependent DHORD (EC 1.3.98.1), no gene assigned.
- 5-amino-1-(5-phospho-D-ribosyl)imidazole-4-carboxylate + L-Aspartate + ATP <=> (S)-2-[5-Amino-1-(5-phospho-D-ribosyl)imidazole-4-carboxamido]succinate + ADP + H+ + Phosphate in the cytosol. Phosphoribosylaminoimidazolesuccinocarboxamide synthase (EC 6.3.2.6), encoded by purC.
- H+ + Orotidine 5'-phosphate => CO2 + UMP in the cytosol. Orotidine-5'-phosphate decarboxylase (EC 4.1.1.23), encoded by pyrF.
- L-Aspartate + GTP + IMP => N6-(1,2-Dicarboxyethyl)-AMP + GDP + 2 H+ + Phosphate in the cytosol. Adenylosuccinate synthase (EC 6.3.4.4), encoded by purA.
- GMP + 2 H+ + NADPH => IMP + NADP+ + Ammonium in the cytosol. GMP reductase (EC 1.7.1.7), encoded by guaC.
- H2O + IMP + NAD+ => H+ + NADH + Xanthosine 5'-phosphate in the cytosol. IMP dehydrogenase (EC 1.1.1.205), encoded by guaB.
- ATP + L-Glutamine + H2O + Xanthosine 5'-phosphate => AMP + L-Glutamate + GMP + 2 H+ + Diphosphate in the cytosol. GMP synthase (EC 6.3.5.2), encoded by guaA.